PAX6-SOX2 complex
Homo sapiens, CORUM

The authors analyzed the interaction of the two transcription factors Pax6 with Sox2 on the DNA enhancer of DC5. It was demonstrated that the same Sox2 interface (the C-terminal region of HMG) is required for heterodimer formation with Oct4 on FGF4 and with Pax6 on DC5, although these two Sox2 partners are members of different transcription factor families and, as such, both unrelated in sequence and structure.

Synonyms: PAX6-SOX2 DNA-protein complex
Functions: eye development; DNA binding; nucleus; regulation of DNA-templated transcription; multicellular organismal reproductive process; regulation of RNA biosynthetic process
Cell line: in vitro
Purification: electrophoretic mobility shift assay
Reference: PMID 12923055

Subunits (2):
- PAX6 (paired box 6): Paired box protein Pax-6
- SOX2 (SRY-box transcription factor 2): Transcription factor SOX-2
